NR0B1 (nuclear receptor subfamily 0 group B member 1)
Homo sapiens, TRRUST v2

Content: regulatory links found by sentence-based text mining and checked by hand

Activated targets (2):
- NOS1 (nitric oxide synthase 1): PMID 19726747
- PBX1 (PBX homeobox 1): PMID 18984668

Repressed targets (8):
- AMH (anti-Mullerian hormone): PMID 11990799
- CAMP (cathelicidin antimicrobial peptide): PMID 12213901
- CYP17A1 (cytochrome P450 family 17 subfamily A member 1): PMID 11592817
- CYP19A1 (cytochrome P450 family 19 subfamily A member 1): PMID 12213901, 22427816
- ESRRG (estrogen related receptor gamma): PMID 16314306
- NR1H4 (nuclear receptor subfamily 1 group H member 4): PMID 21856289
- NR5A1 (nuclear receptor subfamily 5 group A member 1): PMID 11990799
- STAR (steroidogenic acute regulatory protein): PMID 22427816
